iJN678: Pantothenate and CoA biosynthesis
Organism: Synechocystis sp. PCC 6803
9 reactions and 8 genes.

reaction | equation | compartment | EC | gene rule | PMID
NAD kinase | ATP + NAD+ -> ADP + H+ + NADP+ | cytosol | 2.7.1.23 | sll1415 or slr0400 | -
3-methyl-2-oxobutanoate hydroxymethyltransferase | 3-Methyl-2-oxobutanoate + H2O + 5,10-Methylenetetrahydrofolate -> 2-Dehydropantoate + 5,6,7,8-Tetrahydrofolate | cytosol | 2.1.2.11 | panB | -
2-dehydropantoate 2-reductase | 2-Dehydropantoate + H+ + NADPH -> NADP+ + (R)-Pantoate | cytosol | 1.1.1.169 | - | -
Pantothenate synthase | Beta-Alanine + ATP + (R)-Pantoate -> AMP + H+ + (R)-Pantothenate + Diphosphate | cytosol | 6.3.2.1 | panC_kcy | -
Pantothenate kinase | ATP + (R)-Pantothenate -> D-4'-Phosphopantothenate + ADP + H+ | cytosol | 2.7.1.33 | slr0812 | -
Phosphopantothenate-cysteine ligase | D-4'-Phosphopantothenate + CTP + L-Cysteine -> N-((R)-4-Phosphopantothenoyl)-L-cysteine + CDP + H+ + Phosphate | cytosol | 6.3.2.5 | dfp | -
Phosphopantothenoylcysteine decarboxylase | N-((R)-4-Phosphopantothenoyl)-L-cysteine + H+ -> CO2 + Pantetheine 4'-phosphate | cytosol | 4.1.1.36 | dfp | -
Pantetheine-phosphate adenylyltransferase | ATP + H+ + Pantetheine 4'-phosphate <-> Dephospho-CoA + Diphosphate | cytosol | 2.7.7.3 | kdtB | -
Dephospho-CoA kinase | ATP + Dephospho-CoA -> ADP + CoA + H+ | cytosol | 2.7.1.24 | slr0553 | -